Relations of Homo sapiens MIR1197 in Comparative Toxicogenomics Database, through Pathway Commons

MIR1197 is affected by benzo[a]pyrene [PMID 27901495]; sodium arsenite [PMID 34032870].